5'-Phosphodinucleotide
KEGG compound C03236

Properties
Formula: C10H18O13P2R2

Cross-references
PubChem: 6106
